LINC00525 (Homo sapiens): relations recorded in Comparative Toxicogenomics Database

LINC00525 is affected by aflatoxin B1 [PMID 32234424]; all-trans-retinoic acid [PMID 23724009]; benzo[a]pyrene [PMID 32234424]; butanal [PMID 26079696]; cyclosporin A [PMID 27989131]; paracetamol [PMID 26690555]; pentanal [PMID 26079696]; valproic acid [PMID 29154799].